NOX5 (Homo sapiens): relations recorded in HumanCyc
These relations were computed from reaction records, so a cited paper may support only one of the underlying steps.

NOX5 catalyses a step that follows the step catalysed by DNM1; DNM1L; DNM2; DNM3; LHPP; LSG1; MTG1; NADK [PMID 11594753]; NAXD [PMID 21994945]; NNT [PMID 10673423]; NTPCR [PMID 17291528]; PPA1; PPA2; PRUNE1.
NOX5 catalyses a step that precedes the step catalysed by CAT [PMID 10666617, 12872997]; EPX; GPX1 [PMID 5549561, 8204670]; GPX2 [PMID 8428933]; GPX3 [PMID 3619451, 3668526]; GPX5; GPX6; GPX7 [PMID 22157330]; GPX8; LPO; PRDX1; PRDX2; PXDN; PXDNL; TPO.
NOX5 controls consumption of NAD(P)H; dioxygen [PMID 1763037, 10029572, 11879202, 15927447, 17275676]; hydron.
NOX5 controls production of hydrogen peroxide.